Pathway figure: Applications of Medium-Chain Triglycerides in Foods
Paper: Applications of Medium-Chain Triglycerides in Foods. Shinji Watanabe, et al. Front Nutr. 2022;9:802805. PMC9203050, F5
Candidate Homo sapiens genes, from OCR of the figure and alias matching: IGF1, AKT1, AKT2, AKT3, MTOR, GCG, GLP1R, ZGLP1, CD36, FAT1, GHRL

Caption: Overview of metabolism and functional expression of MCTs. MCTs are mostly transported to the liver via the portal vein after digestion and absorption. Since MCTs do not require carnitine for transfer to the mitochondria, they are quickly beta-oxidized and become energy. During this process, ketone bodies are produced, which serve as an alternative energy source to glucose in the brain. Although the pathway is unknown, acylated ghrelin levels in the blood increase after MCTs ingestion. Acylated ghrelin enhance the secretion of growth hormone (GH), which in turn stimulates the secretion of insulin-like growth factor 1 (IGF-1). Furthermore, IGF-1 enhance protein synthesis and suppress protein degradation by activating Akt/mTOR signaling. MCFAs transferred to the peripheral blood act on skeletal muscle to enhance mitochondrial biosynthesis and mitochondrial metabolic activity. MCFAs also stimulates the secretion of glucagon-like peptide 1 (GLP-1) from small intestinal L cells.
